Type: microRNA
Organism: Homo sapiens

Curated causal relations that act on it:
1. MLL-AF4 (fusion protein) represses the expression of [this microRNA] by transcriptional regulation (indirect).
  Evidence (PMID 21730352; Mus musculus): We provide evidence that PU.1 directly controls expression of at least 4 of these miRs (miR-146a, miR-342, miR-338, and miR-155) through temporally dynamic occupation of binding sites within regulatory chromatin regions adjacent to their genomic coding loci. We conclude that PU.1 bound to open chromatin near 4 of its induced miR loci with 2 types of kinetics: (1) permanent (miR-146a, miR-342, and miR-338) and (2) transient (miR-155) during myeloid differentiation.
2. MLL-AF9 (fusion protein) represses the expression of [this microRNA] by transcriptional regulation (indirect).
  Evidence (PMID 24332853; Homo sapiens): We have found that PRMT4 is highly expressed in HSPCs, where it functions as an inhibitor of myeloid differentiation (Figure 7G). In these cells, PRMT4 methylates RUNX1 at R223, promoting the assembly of a DPF2-containing transcriptional co-repressive complex, and repressing transcription at the miR-223 locus.
3. MLL-ENL (fusion protein) represses the expression of [this microRNA] by transcriptional regulation (indirect).
  Evidence (PMID 17996649; Homo sapiens): MiR-223 Expression Is Downregulated in AML1/ETO-Positive Primary Blasts and Cell Lines Here, we show that miR-223 is a direct transcriptional target of AML1/ETO. By recruiting chromatin remodeling enzymes at an AML1-binding site on the pre-miR-223 gene, AML1/ETO induces heterochromatic silencing of miR-223. Ectopic miR-223 expression, RNAi against AML1/ETO, or demethylating treatment enhances miR-223 levels and restores cell differentiation. Here, we identify an additional action for a leukemia fusion protein linking the epigenetic silencing of a microRNA locus to the differentiation block of leukemia.

Regulated entity: miR-495
Identifier: URS000075C517_9606